Chakrabarty2010 - A control theory approach to cancer remission aided by an optimal therapy (BioModels BIOMD0000000777)

Publication: doi:10.1142/S0218339010003226
Annotated as: NCIT:C18246

This is a reinvestigation of a previous model depicting cancer remission. It involves application of mathematical tools from control theory to assess the optimal approach during the use of Adaptive Cellular Immunotherapy and interleukin-2 treatment.
Publication: A CONTROL THEORY APPROACH TO CANCER REMISSION AIDED BY AN OPTIMAL THERAPY | SIDDHARTHA P. CHAKRABARTY, SANDIP BANERJEE | Journal of Biological Systems , 7/ 2010 , Volume 18 , Issue 1 , pages: 75-91 , DOI: 10.1142/S0218339010003226 | Indian Institute of Technology Guwahati | The mathematical model depicting cancer remission as presented by Banerjee and Sarkar1 is reinvestigated here. Mathematical tools from control theory have been used to analyze and determine how an optimal external treatment of Adaptive Cellular Immunotherapy and interleukin-2 can result in more effective remission of malignant tumors while minimizing any adverse affect on the immune response.

Compartments: compartment (size 1) NCIT:C94498

Species
- M_Tumor_Cells: initial 2.75e+06; NCIT:C12922
- N_CTL: initial 200000; CL:0000910
- Z_THL: initial 7.2e+06; CL:0000912

Reactions
1. Tumor_Growth: (nothing) => M_Tumor_Cells
   modifier: M_Tumor_Cells
   rate = compartment * Function_for_Tumor_Growth(r_1, M_Tumor_Cells, k_1)
   NCIT:C18081
2. Tumor_Killing_T_Cells: M_Tumor_Cells => (nothing)
   modifiers: M_Tumor_Cells, N_CTL (raises the rate)
   rate = compartment * Function_for_Tumor_Killing_T_Cells(alpha_1, M_Tumor_Cells, N_CTL)
   GO:0001906
3. CTL_Recruitment: (nothing) => N_CTL
   modifiers: N_CTL, Z_THL
   rate = compartment * Function_for_CTL_Recruitment(mu_2, N_CTL, Z_THL)
   GO:0072683
4. CTL_Death: N_CTL => (nothing)
   rate = compartment * d_1 * N_CTL
   GO:0008219
5. CTL_Decay: N_CTL => (nothing)
   modifier: M_Tumor_Cells (raises the rate)
   rate = compartment * Function_for_CTL_Decay(alpha_2, M_Tumor_Cells, N_CTL)
   NCIT:C15351
6. THL_Growth: (nothing) => Z_THL
   modifier: Z_THL
   rate = compartment * Function_for_Tumor_Growth(r_2, Z_THL, k_2)
   NCIT:C18081
7. THL_Decay_IL-2: Z_THL => (nothing)
   modifier: N_CTL
   rate = compartment * Function_for_THL_Decay_IL_2(mu_2, N_CTL, Z_THL)
   NCIT:C15543
8. Tumor_Killing_ACI: M_Tumor_Cells => (nothing)
   rate = compartment * mu_1 * M_Tumor_Cells
   NCIT:C15351

Functions
- Function_for_Tumor_Growth(r_1, M, k_1) = r_1 * M * (1 - M / k_1)
- Function_for_Tumor_Killing_T_Cells(alpha_1, M, N) = alpha_1 * M * N
- Function_for_THL_Decay_IL_2(mu_2, N, Z) = mu_2 * N * Z
- Function_for_CTL_Recruitment(mu_2, N, Z) = mu_2 * N * Z
- Function_for_CTL_Decay(alpha_2, M, N) = alpha_2 * M * N

Parameters
r_1 = 0.18; k_1 = 5e+06; alpha_1 = 1.101e-07; d_1 = 0.0412; alpha_2 = 3.422e-10; r_2 = 0.0245; k_2 = 1e+07; mu_1 = 0.05; mu_2 = 0